Riboflavin biosynthesis in Methanococcus vannielii (strain ATCC 35089 / DSM 1224 / JCM 13029 / OCM 148 / SB)

Class: Cofactor biosynthesis

Member: 2-amino-5-formylamino-6-ribosylaminopyrimidin-4(3H)-one 5'-monophosphate deformylase, gene arfB (Mevan_1007), UniProt A6UQY8, EC 3.5.1.102
  2-amino-5-formylamino-6-(5-phospho-D-ribosylamino)pyrimidin-4(3H)-one + H2O = 2,5-diamino-6-(1-D-ribosylamino)pyrimidin-4(3H)-one 5'-phosphate + formate + H(+) [RHEA:27282]
  Cofactors: Fe(2+), Zn(2+)
  Function: Catalyzes the hydrolysis of the formamide of 2-amino-5-formylamino-6-ribosylamino-4(3H)-pyrimidinone 5'-monophosphate (FAPy) to form 2,5-diamino-6-ribosylamino-4(3H)-pyrimidinone 5'-phosphate (APy).
  Evidence for the pathway: by sequence model

Sub-pathway: riboflavin from 2-hydroxy-3-oxobutyl phosphate and 5-amino-6-(D-ribitylamino)uracil
Step 1 of 2: 6,7-dimethyl-8-ribityllumazine synthase, gene ribH (Mevan_1065), UniProt A6UR43, EC 2.5.1.78
  (2S)-2-hydroxy-3-oxobutyl phosphate + 5-amino-6-(D-ribitylamino)uracil = 6,7-dimethyl-8-(1-D-ribityl)lumazine + phosphate + 2 H2O + H(+) [RHEA:26152]
  Evidence for the pathway: by sequence model
